Biosynthesis of unsaturated fatty acids in Kluyveromyces marxianus
Subsystem of Kluyveromyces_marxianus-GEM, a genome-scale metabolic model of Kluyveromyces marxianus. It holds 18 reactions and 8 genes.

reaction | equation | compartment | EC | gene rule | PMID
H+[c]+NADPH[c]+trans-octadec-2-enoyl-CoA[c]=>NADP(+)[c]+stearoyl-CoA[c] | H+ + NADPH + trans-octadec-2-enoyl-CoA → NADP(+) + stearoyl-CoA | cytoplasm | 1.3.1.38 | TSC13 [KLMA_10196] | -
steroyl-CoA,hydrogen-donor:oxygen oxidoreductase | 2 ferrocytochrome b5 + 2 H+ + oxygen + stearoyl-CoA → 2 ferricytochrome b5 + 2 H2O + oleoyl-CoA | mitochondrion | 1.14.19.1 | OLE1 [KLMA_10244] or OLE1 [KLMA_30418] | -
Oleoyl-CoA hydrolase | H2O + oleoyl-CoA ⇌ CoA + H+ + oleate | mitochondrion | 3.1.2.2 | TES1 [KLMA_60086] | -
H+[m]+NADH[m]+oleoyl-CoA[m]+oxygen[m]<=>2 H2O[m]+linoleoyl-CoA[m]+NAD[m] | H+ + NADH + oleoyl-CoA + oxygen ⇌ 2 H2O + linoleoyl-CoA + NAD | mitochondrion | - | - | -
Linoleoyl-CoA hydrolase | H2O + linoleoyl-CoA → CoA + H+ + linoleate | mitochondrion | 3.1.2.2 | TES1 [KLMA_60086] | -
malonyl-CoA[m]+palmitoyl-CoA[m]=>3-oxooctadecanoyl-CoA[m]+carbon dioxide[m]+coenzyme A[m] | H+ + malonyl-CoA + palmitoyl-CoA → 3-oxooctadecanoyl-CoA + CO2 + CoA | mitochondrion | 2.3.1.- | FEN1 [KLMA_10159] or KLMA_30357 or SUR4 [KLMA_50271] | -
3-oxooctadecanoyl-CoA[m]+H+[m]+NADPH[m]=>3-hydroxyoctadecanoyl-CoA[m]+NADP(+)[m] | 3-oxooctadecanoyl-CoA + H+ + NADPH → 3-hydroxyoctadecanoyl-CoA + NADP(+) | mitochondrion | 1.1.1.- | KLMA_30357 | -
3-hydroxyoctadecanoyl-CoA[m]=>H2O[m]+trans-octadec-2-enoyl-CoA[m] | 3-hydroxyoctadecanoyl-CoA → H2O + trans-octadec-2-enoyl-CoA | mitochondrion | 4.2.1.- | PHS1 [KLMA_30158] | -
(6Z,9Z,12Z,15Z,18Z,21Z)-tetracosahexaenoyl-CoA[m]+FAD[m]<=>(2E,6Z,9Z,12Z,15Z,18Z,21Z)-tetracosahepta-2,6,9,12,15,18,21-enoyl-CoA[m]+FADH2[m] | (6Z,9Z,12Z,15Z,18Z,21Z)-tetracosahexaenoyl-CoA + FAD + H+ ⇌ (2E,6Z,9Z,12Z,15Z,18Z,21Z)-tetracosahepta-2,6,9,12,15,18,21-enoyl-CoA + FADH2 | mitochondrion | 1.3.3.6 | POX1 [KLMA_20263] | -
(6Z,9Z,12Z,15Z,18Z)-tetracosapentaenoyl-CoA[m]+FAD[m]<=>(2E,6Z,9Z,12Z,15Z,18Z)-tetracosahexa-2,6,9,12,15,18-enoyl-CoA[m]+FADH2[m] | (6Z,9Z,12Z,15Z,18Z)-tetracosapentaenoyl-CoA + FAD + H+ ⇌ (2E,6Z,9Z,12Z,15Z,18Z)-tetracosahexa-2,6,9,12,15,18-enoyl-CoA + FADH2 | mitochondrion | 1.3.3.6 | POX1 [KLMA_20263] | -
Stearoyl-CoA hydrolase | H2O + stearoyl-CoA ⇌ CoA + H+ + stearate | mitochondrion | 3.1.2.2 | TES1 [KLMA_60086] | -
Icosanoyl-CoA hydrolase | eicosanoyl-CoA + H2O ⇌ CoA + H+ + icosanoic acid | mitochondrion | 3.1.2.2 | TES1 [KLMA_60086] | -
(9Z,12Z,15Z)-octadecatrienoyl-CoA[m]+H2O[m]<=>(9Z,12Z,15Z)-octadecatrienoic acid[m]+coenzyme A[m] | (9Z,12Z,15Z)-octadecatrienoyl-CoA + H2O ⇌ (9Z,12Z,15Z)-octadecatrienoic acid + CoA + H+ | mitochondrion | 3.1.2.2 | TES1 [KLMA_60086] | -
(5Z,8Z,11Z,14Z,17Z)-icosapentaenoyl-CoA[m]+H2O[m]<=>(5Z,8Z,11Z,14Z,17Z)-icosapentaenoic acid[m]+coenzyme A[m] | (5Z,8Z,11Z,14Z,17Z)-icosapentaenoyl-CoA + H2O ⇌ (5Z,8Z,11Z,14Z,17Z)-icosapentaenoic acid + CoA + H+ | mitochondrion | 3.1.2.2 | TES1 [KLMA_60086] | -
(4Z,7Z,10Z,13Z,16Z,19Z)-docosahexaenoyl-CoA[m]+H2O[m]<=>(4Z,7Z,10Z,13Z,16Z,19Z)-docosahexaenoic acid[m]+coenzyme A[m] | (4Z,7Z,10Z,13Z,16Z,19Z)-docosahexaenoyl-CoA + H2O ⇌ (4Z,7Z,10Z,13Z,16Z,19Z)-docosahexaenoic acid + CoA + H+ | mitochondrion | 3.1.2.2 | TES1 [KLMA_60086] | -
gamma-linolenoyl-CoA[m]+H2O[m]<=>(6Z,9Z,12Z)-octadecatrienoic acid[m]+coenzyme A[m] | gamma-linolenoyl-CoA + H2O ⇌ (6Z,9Z,12Z)-octadecatrienoic acid + CoA + H+ | mitochondrion | 3.1.2.2 | TES1 [KLMA_60086] | -
8,11,14-eicosatrienoyl-CoA[m]+H2O[m]<=>(8Z,11Z,14Z)-icosatrienoic acid[m]+coenzyme A[m] | 8,11,14-eicosatrienoyl-CoA + H2O ⇌ (8Z,11Z,14Z)-icosatrienoic acid + CoA + H+ | mitochondrion | 3.1.2.2 | TES1 [KLMA_60086] | -
arachidonyl-CoA[m]+H2O[m]<=>arachidonate[m]+coenzyme A[m] | arachidonyl-CoA + H2O ⇌ arachidonate + CoA + H+ | mitochondrion | 3.1.2.2 | TES1 [KLMA_60086] | -